Calcium Chloride
Mus musculus, Comparative Toxicogenomics Database, MeSH D002122

Calcium Chloride results in increased expression of mRNA:
- Ccl2, Cd68, Gpx1, Gpx3, Icam1, Tnf, Vegfa (PMID 21530968)
- Mmp2, Mmp9 (PMID 22728078)
- Ncf1, Nos2 (PMID 24337353)

Calcium Chloride results in increased expression of protein:
- Ccl2, Ctsb, Ctsk, Il1b, Mmp2, Mmp9, Tnf (PMID 22728078)
- Ncf1 (PMID 24337353)

Calcium Chloride results in increased activity of protein:
- Mmp2 (PMID 16159824)
- Mmp9 (PMID 21530968)
- Sod2 (PMID 24337353)

Calcium Chloride results in increased phosphorylation of protein:
- Ccl2 (PMID 21530968)

Calcium Chloride results in decreased expression of mRNA:
- Timp1 (PMID 22728078)

Interactions in context:
- Quercetin inhibits the reaction [Calcium Chloride results in increased expression of CCL2 protein] (PMID 22728078)
- Resveratrol inhibits the reaction [Calcium Chloride results in increased expression of CCL2 mRNA] (PMID 21530968)
- Resveratrol inhibits the reaction [Calcium Chloride results in increased phosphorylation of CCL2 protein] (PMID 21530968)
- Resveratrol inhibits the reaction [Calcium Chloride results in increased expression of CD68 mRNA] (PMID 21530968)
- Quercetin inhibits the reaction [Calcium Chloride results in increased expression of CTSB protein] (PMID 22728078)
- Quercetin inhibits the reaction [Calcium Chloride results in increased expression of CTSK protein] (PMID 22728078)
- Quercetin inhibits the reaction [Calcium Chloride results in increased expression of GPX1 mRNA] (PMID 24337353)
- Resveratrol inhibits the reaction [Calcium Chloride results in increased expression of GPX1 mRNA] (PMID 21530968)
- Quercetin inhibits the reaction [Calcium Chloride results in increased expression of GPX3 mRNA] (PMID 24337353)
- Resveratrol inhibits the reaction [Calcium Chloride results in increased expression of GPX3 mRNA] (PMID 21530968)
- Calcium Chloride promotes the reaction [2-tert-butylhydroquinone results in increased expression of HMOX1 mRNA] (PMID 21443188)
- Resveratrol inhibits the reaction [Calcium Chloride results in increased expression of ICAM1 mRNA] (PMID 21530968)
- Quercetin inhibits the reaction [Calcium Chloride results in increased expression of IL1B protein] (PMID 22728078)
- Quercetin inhibits the reaction [Calcium Chloride results in increased activity of MMP2 protein] (PMID 24337353)
- Quercetin inhibits the reaction [Calcium Chloride results in increased expression of MMP2 mRNA] (PMID 22728078)
- Quercetin inhibits the reaction [Calcium Chloride results in increased expression of MMP2 protein] (PMID 22728078)
- Resveratrol inhibits the reaction [Calcium Chloride results in increased activity of MMP2 protein] (PMID 21530968)
- Quercetin inhibits the reaction [Calcium Chloride results in increased activity of MMP9 protein] (PMID 24337353)
- Quercetin inhibits the reaction [Calcium Chloride results in increased expression of MMP9 mRNA] (PMID 22728078)
- Quercetin inhibits the reaction [Calcium Chloride results in increased expression of MMP9 protein] (PMID 22728078)
- Resveratrol inhibits the reaction [Calcium Chloride results in increased activity of MMP9 protein] (PMID 21530968)
- Quercetin inhibits the reaction [Calcium Chloride results in increased expression of NCF1 mRNA] (PMID 24337353)
- Quercetin inhibits the reaction [Calcium Chloride results in increased expression of NCF1 protein] (PMID 24337353)
- Quercetin inhibits the reaction [Calcium Chloride results in increased expression of NOS2 mRNA] (PMID 24337353)
- Quercetin inhibits the reaction [Calcium Chloride results in increased activity of SOD2 protein] (PMID 24337353)
- Quercetin inhibits the reaction [Calcium Chloride results in decreased expression of TIMP1 mRNA] (PMID 22728078)
- Quercetin inhibits the reaction [Calcium Chloride results in increased expression of TNF protein] (PMID 22728078)
- Resveratrol inhibits the reaction [Calcium Chloride results in increased expression of TNF mRNA] (PMID 21530968)
- Calcium Chloride inhibits the reaction [resiniferatoxin affects the reaction [[Sodium Chloride co-treated with benzamil] results in increased activity of TRPV1 protein]] (PMID 19553475)
- Ionomycin promotes the reaction [Calcium Chloride inhibits the reaction [resiniferatoxin affects the reaction [[Sodium Chloride co-treated with benzamil] results in increased activity of TRPV1 protein]]] (PMID 19553475)
- Resveratrol inhibits the reaction [Calcium Chloride results in increased expression of VEGFA mRNA] (PMID 21530968)

Effects on cell and tissue processes:
- Calcium Chloride results in increased calcium ion import, in Synaptosomes (PMID 31075342)
- dehydrofukinone analog inhibits the reaction [Calcium Chloride results in increased calcium ion import], in Synaptosomes (PMID 31075342)
- Calcium Chloride results in increased lipid catabolic process, in Aorta (PMID 24337353)
- Quercetin inhibits the reaction [Calcium Chloride results in increased lipid catabolic process], in Aorta (PMID 24337353)
- Calcium Chloride results in increased positive regulation of smooth muscle contraction, in Urinary Bladder, Muscle, Smooth (PMID 36736438)
- Escitalopram inhibits the reaction [Calcium Chloride results in increased positive regulation of smooth muscle contraction], in Urinary Bladder, Muscle, Smooth (PMID 36736438)
- Calcium Chloride results in increased protein modification process, in Aorta (PMID 24337353)
- Quercetin inhibits the reaction [Calcium Chloride results in increased protein modification process], in Aorta (PMID 24337353)
- Calcium Chloride results in increased reactive oxygen species biosynthetic process, in Aorta (PMID 24337353)
- Quercetin inhibits the reaction [Calcium Chloride results in increased reactive oxygen species biosynthetic process], in Aorta (PMID 24337353)
- Calcium Chloride affects regulation of mitochondrial membrane potential, in Liver, Mitochondria (PMID 17912452)
- Calcium Chloride results in increased T cell migration, in Aorta (PMID 22728078)
- Quercetin inhibits the reaction [Calcium Chloride results in increased T cell migration], in Aorta (PMID 22728078)
